Pathway figure: SARS-CoV-2 in the RAAS pathway
Paper: COVID-19 Usurps Host Regulatory Networks. Colleen S. Curran, et al. Front Pharmacol. 2020;11:1278. PMC7456869, F4
Candidate Homo sapiens genes, from OCR of the figure and alias matching: MRGPRX2, ATR, AR, ACE2, ACE

Caption: SARS-CoV-2 in the RAAS pathway. Prostaglandins stimulate the release of pro-renin from juxtaglomerular cells. Pro-renin is cleaved to renin by kallikrein. Renin is also produced by activated mast cells. Renin transforms angiotensinogen into angiotensin I. ACE or mast cell chymase converts angiotensin I into angiotensin II, which binds AT1R, and stimulates the production of aldosterone and subsequently IL-6. Aldosterone promotes renal distal tubular reabsorption of sodium, increasing blood pressure. In response to intravascular volume expansion, cells in the atrial wall release atrial natriuretic peptide (ANP), which down-regulates angiotensin II activity. Mononuclear leukocyte-derived aspartate decarboxylase (MLDAD) converts the octapeptide angiotensin II to another octapeptide, angiotensin A, which promotes the activation or AT1R, or may generate the anti-inflammatory heptapeptide (seven amino acid) ligand, alamandine, via ACE2 activity. ACE2 also converts angiotensin II to angiotensin-(1-7), which is a ligand for both the Mas receptor and AT2R involved in vasodilation and anti-inflammatory responses. Additional aminopeptidases convert angiotensin II into angiotensin III and IV. Angiotensin III can bind Mas and both angiotensin III and substance P activate MGRPRX2 on mast cells. A lack of ACE2 in RAAS due to SARS-CoV-2-induced degradation may suggest a benefit for intervention along the ACE/angiotensin II/AT1R/aldosterone pathway. These may include renin inhibitors (Renin-i), AT1R blockers (ARB), ACE inhibitors (ACEi), aldosterone blockers (ALDi), or diuretics.
